ZDB-PUB-190407-5 ISV
Organism: Danio rerio
Type: Gene Ontology causal activity model

Activities:
1. activity of clec14a [mutant phenotype: PMID 30953479]
   is causally upstream of or within sprouting angiogenesis [mutant phenotype: PMID 30953479]
2. activity of vegfaa [genetic interaction: PMID 30953479]
   is causally upstream of or within sprouting angiogenesis [genetic interaction: PMID 30953479]
3. activity of cd93 [genetic interaction: PMID 30953479]
   is causally upstream of or within sprouting angiogenesis [genetic interaction: PMID 30953479]
4. activity of etsrp [genetic interaction: PMID 30953479]
   is causally upstream of or within sprouting angiogenesis [genetic interaction: PMID 30953479]
Other statements:
- cd93
- clec14a
- etsrp
- molecular_function
- sprouting angiogenesis

Gene products: cd93, clec14a, etsrp, vegfaa